Transcriptional activation of antioxidant gene expression by Nrf2 protects against mitochondrial dysfunction and neuronal death associated with acute and chronic neurodegeneration
Transcriptional activation of antioxidant gene expression by Nrf2 protects against mitochondrial dysfunction and neuronal death associated with acute and chronic neurodegeneration. Molly J. Goodfellow, et al. Exp Neurol. ;328:113247-113247. PMC8627637, F1

Regulation of Nrf2. (A) Nuclear factor erythroid 2-related factor 2 (Nrf2) protein is constitutively generated and, along with the Kelch-like ECH associated protein (KEAP1), is located in the cytoplasm. (B) In the basal state, Nrf2 associates with the Keap1/Cullin3 (KEAP1/Cul3) ubiquitin ligase complex in the cytosol, which ubiquitinates Nrf2 and targets it for proteasomal degradation. (C) Exposure to reactive oxygen/nitrogen species (ROS/RNS), electrophiles, or phosphorylation by certain kinases, such as protein kinase C (PKC), PRK-ER-related kinase (PERK), mitogen activated protein kinase 1 (MAPK1), c-Jun-NH2-kinase (JNK), or casein kinase 2 (CK2), inhibits the association of the Keap1/Cul3 complex with Nrf2, causing it to build up in the cytoplasm. Cytoplasmic AMP-activated protein kinase (AMPK) phosphorylation of Nrf2 allows it to translocate to the nucleus. Phosphorylated Nrf2 then binds to small Maf (sMaf) proteins and promotes gene expression via binding to antioxidant/electrophile response elements (ARE/EREs) in the promoter regions of genes that affect redox homeostasis, mitochondrial biogenesis, and metabolic up-regulators. Collectively this pattern of gene expression inhibits inflammation. (D) Glycogen synthase kinase-3β (GSK-3β) inhibits Nrf2 expression. This is carried out either through phosphorylation on a different site and recognition by the β-transducin repeats-containing protein/Cullin-1 (β-Trcp/Cul1) ubiquitin ligase complex that targets it for nuclear export and degradation, or by activation and translocation of the nuclear kinase FYN, which may cause dissociation of Nrf2 from ARE/EREs, thereby halting gene expression and leading to proteasomal degradation. GSK-3β can be inhibited by AMPK through activation of peroxisome proliferator-activated receptor-γ coactivator alpha (PGC-1α) and subsequent expression of protein p38, as well as through the phosphatidyl inositol 3-kinase/AKT (PI3K/AKT) pathway.

Candidate Homo sapiens genes, from OCR of the figure and alias matching: CUL3, KEAP1, GSK3B, FYN, CUL1
